Bile Acid Receptors and the Gut–Liver Axis in Nonalcoholic Fatty Liver Disease
Bile Acid Receptors and the Gut–Liver Axis in Nonalcoholic Fatty Liver Disease. Rui Xue, et al. Cells. 2021 Nov;10(11):2806. PMC8616422, F2

Bile acid synthesis in the liver and biotransformation in the gut. Two major pathways of BA synthesis from cholesterol have been characterized. Cholesterol-7α-hydroxylase (CYP7A1) and sterol 27-hydroxylase (CYP27A1) are the rate-limiting enzymes for the classical pathway and alternative pathway, respectively. Cholic acid (CA) and chenodeoxycholic acid (CDCA) are two primary BAs found in humans, which are conjugated with glycine or taurine. In mice, CDCA and UDCA are further converted into α-muricholic acid (α-MCA) and β-MCA by Cyp2c70, respectively. α-MCA also can be converted into β-MCA. Both α-MCA and β-MCA are conjugated with taurine. The conjugated primary BAs are deconjugated and transformed into secondary BAs by gut bacteria. In humans, CA is converted into deoxycholic acid (DCA) and CDCA is converted into lithocholic acid (LCA). In mice, α-MCA and β-MCA are converted into murideoxycholic acid (MDCA), hyodeoxycholic acid (HDCA), and ω-MCA. LCA also can be converted into MDCA and HDCA.

Text mining of the figure suggests these Homo sapiens genes: CYP8B1, CYP7A1, CYP27A1, CYP7B1, MICE
Text mining of the figure suggests these Mus musculus genes: Cyp8b1, Cyp7a1, Cyp27a1, Cyp7b1, Cyp2c70, Bmca
